Tetrahydrofolate biosynthesis in Escherichia coli O6:H1 (strain CFT073 / ATCC 700928 / UPEC)

Class: Cofactor biosynthesis

Sub-pathway: 2-amino-4-hydroxy-6-hydroxymethyl-7,8-dihydropteridine diphosphate from 7,8-dihydroneopterin triphosphate
Step 3 of 4: Dihydroneopterin aldolase, gene folB (c3808), UniProt P0AC17, EC 4.1.2.25, 5.1.99.8
  7,8-dihydroneopterin = 6-hydroxymethyl-7,8-dihydropterin + glycolaldehyde [RHEA:10540]
  7,8-dihydroneopterin = 7,8-dihydromonapterin [RHEA:45328]

Sub-pathway: 7,8-dihydrofolate from 2-amino-4-hydroxy-6-hydroxymethyl-7,8-dihydropteridine diphosphate and 4-aminobenzoate
Step 1 of 2: Dihydropteroate synthase, gene folP (c3933), UniProt P0AC14, EC 2.5.1.15
  (7,8-dihydropterin-6-yl)methyl diphosphate + 4-aminobenzoate = 7,8-dihydropteroate + diphosphate [RHEA:19949]
  Cofactors: Mg(2+)
  Function: Catalyzes the condensation of para-aminobenzoate (pABA) with 6-hydroxymethyl-7,8-dihydropterin diphosphate (DHPt-PP) to form 7,8-dihydropteroate (H2Pte), the immediate precursor of folate derivatives.

Sub-pathway: 5,6,7,8-tetrahydrofolate from 7,8-dihydrofolate
Step 1 of 1: Dihydrofolate reductase, gene folA (c0058), UniProt P0ABQ5, EC 1.5.1.3
  (6S)-5,6,7,8-tetrahydrofolate + NADP(+) = 7,8-dihydrofolate + NADPH + H(+) [RHEA:15009]
  Function: Key enzyme in folate metabolism. Catalyzes an essential reaction for de novo glycine and purine synthesis, and for DNA precursor synthesis (By similarity).
